Pathway: phytoene biosynthesis
Organism: Neurospora crassa (strain ATCC 24698 / 74-OR23-1A / CBS 708.71 / DSM 1257 / FGSC 987)

Class: Carotenoid biosynthesis

Sub-pathway: all-trans-phytoene from geranylgeranyl diphosphate
Step 1 of 1: Bifunctional lycopene cyclase/phytoene synthase, gene al-2, UniProt P37295, EC 5.5.1.19, 2.5.1.32
  all-trans-lycopene = gamma-carotene [RHEA:32219] PMID:11862485, PMID:16928467
  gamma-carotene = all-trans-beta-carotene [RHEA:32239] PMID:11862485, PMID:16928467
  2 (2E,6E,10E)-geranylgeranyl diphosphate => 15-cis-phytoene + 2 diphosphate [RHEA:34475] PMID:11862485, PMID:16928467
  2 (2E,6E,10E)-geranylgeranyl diphosphate => (1R,2R,3R)-prephytoene diphosphate + diphosphate [RHEA:22296] PMID:11862485, PMID:16928467
  (1R,2R,3R)-prephytoene diphosphate => 15-cis-phytoene + diphosphate [RHEA:34479] PMID:11862485, PMID:16928467
  Location: Membrane; Multi-pass membrane protein
  Evidence for the pathway: experimental (PMID:11862485, PMID:16928467)
